Regulon: PsrA regulon
Species: Pseudomonas stutzeri A1501
Database: RegPrecise 3
Biological process: Fatty acid degradation
Effector: Oleate
Regulator family: TetR
Regulator locus tag: PST_1735
Regulog: PsrA - Pseudomonadaceae
Regulator type: Transcription factor
Regulation mode: repressor
Size: 10 genes in 7 operons
Method: comparative genomics reconstruction; positions are relative to the first gene's start codon

Regulated operons:
- etfB-etfA. Site: ATACAAACGTTTGTTTGAAT at -323 (score 5.6). Genes: etfB (PST_2605): Electron transfer flavoprotein, beta subunit; etfA (PST_2604): Electron transfer flavoprotein, alpha subunit.
- rpoS. Site: CCTCAAACGGTAGTTTGAAT at -421 (score 4.8). Genes: rpoS (PST_1572): RNA polymerase sigma factor RpoS.
- etfD. Site: ATTCAAACAAACGTTTGTAT at -130 (score 5.9). Genes: etfD (PST_2607): Electron transfer flavoprotein-ubiquinone oxidoreductase (EC 1.5.5.1).
- PST_2241-scp. Site: ATTCAAACAAACGTTCGAAT at -146 (score 5.6). Genes: PST_2241: Phosphoglycerate mutase family protein; scp (PST_2242): Sterol-binding domain protein.
- psrA. Site: TTTCAAACAGTTGTTTGTCT at -32 (score 5.6). Genes: psrA (PST_1735): Predicted transcriptional regulator for fatty acid degradation PsrA, TetR family.
- acdH1. Sites: GTCGAAACGTATGTTTCAAA at -71 (score 4.7); TTTCAAACGCCTGTTTGACC at -58 (score 5.7). Genes: acdH1 (PST_3860): probable acyl-CoA dehydrogenase.
- fadB-fadA. Site: AATCAAACGGGCGTATGAAT at -155 (score 5.7). Genes: fadB (PST_1726): Enoyl-CoA hydratase (EC 4.2.1.17); fadA (PST_1727): 3-ketoacyl-CoA thiolase (EC 2.3.1.16).
